OptFlux repository model iJK849: C-fixation
Organism: an organism that the file does not name
3 reactions.

1. phosphoribulokinase (PRK)
   ATP C10H12N5O13P3 + ru5p -> ADP C10H12N5O10P2 + H+ + rubp  (compartment p)

2. Rubisco (RUBISCO)
   CO2 + H2O + rubp -> 2 gly3p + 2 H+  (compartment p)

3. triose-phosphate isomerase (TPI_P)
   g3p <-> gp  (compartment p)